MNXR167947: reaction in the MetaNetX namespace

Reaction: 1-O-hexadecyl-sn-glycero-3-phosphate (MNXM116015) + H(+) (MNXM1) + choline (MNXM90) = 1-O-hexadecyl-sn-glycero-3-phosphocholine (MNXM60417) + H2O (WATER)
Mass and charge balanced.

The same reaction in each source database:
- Rhea 41143: 1-O-hexadecyl-sn-glycero-3-phosphocholine + H2O = 1-O-hexadecyl-sn-glycero-3-phosphate + choline + H(+)
